EC 4.2.1.114: methanogen homoaconitase (BRENDA)
Reaction: (R)-2-hydroxybutane-1,2,4-tricarboxylate = (1R,2S)-1-hydroxybutane-1,2,4-tricarboxylate
Class: Lyases > Carbon-oxygen lyases > Hydro-lyases
Synonyms: HacA, HACN, Homoaconitase, methanogen HACN, MJ1003, MJ1271, More
BRENDA pathways: lysine metabolism
KEGG pathways: Biosynthesis of secondary metabolites; Lysine biosynthesis; Microbial metabolism in diverse environments
MetaCyc pathways: L-lysine biosynthesis IV; L-lysine biosynthesis V; coenzyme B biosynthesis

Protein in Methanocaldococcus jannaschii: aksF (Q58991) (aksF (Q58991): the sequence contains the alteration C229A resulting in Q77K amino acid exchange compared to the MJ1596 sequence reported by the genome sequencing project, cf. EC 1.1.1.87; proteins MJ1003 and MJ1271) [Drevland 2008]; studied in [Jeyakanthan 2010]; hacA (Q58409) (large subunit of homoaconitase) [Lee 2014]
Natural substrates and products in Methanocaldococcus jannaschii: cis-(homo)2aconitate + H2O -> (-)-threo-iso(homo)2citrate [Drevland 2008]; cis-(homo)3aconitate + H2O -> (-)-threo-iso(homo)3citrate [Drevland 2008]; homoaconitase enzymes catalyze hydrolyase reactions in the alpha-aminoadipate pathway for lysine biosynthesis or the 2-oxosuberate pathway for methanogenic coenzyme B biosynthesis [Drevland 2008]
Substrates and products in Methanocaldococcus jannaschii: (R)-2-hydroxybutane-1,2,4-tricarboxylate <=> (1R,2S)-1-hydroxybutane-1,2,4-tricarboxylate (i.e. (R)-homocitrate, overall reaction, the enzyme catalyzes both the dehydration of (R)-homocitrate to form cis-homoaconitate, and hydration producing homoisocitrate; product: i.e. homoisocitrate) [Drevland 2008]; (R)-2-hydroxybutane-1,2,4-tricarboxylate <=> (Z)-but-1-ene-1,2,4-tricarboxylate + H2O (i.e. (R)-homocitrate, first half-reaction; product: i.e. cis-homoaconitate, the activity in the reverse direction is similar as with (R)-homocitrate) [Drevland 2008]; (Z)-but-1-ene-1,2,4-tricarboxylate + H2O <=> (1R,2S)-1-hydroxybutane-1,2,4-tricarboxylate (second half-reaction; product: i.e. homoisocitrate) [Drevland 2008]; cis-(homo)2aconitate + H2O -> ? (the activity is similar as with (R)-homocitrate) [Drevland 2008]; cis-(homo)3aconitate + H2O -> ? (the activity is similar as with (R)-homocitrate) [Drevland 2008]; cis-(homo)4aconitate + H2O -> ? (the activity is similar as with (R)-homocitrate) [Drevland 2008]; maleate + H2O -> ? [Drevland 2008]; homoaconitase together with the endogenous homoisocitrate dehydrogenase, EC 1.1.1.87, catalyze all of the isomerization and oxidative decarboxylation reactions required to form 2-oxoadipate, 2-oxopimelate, and 2-oxosuberate, completing three iterations of the 2-oxoacid elongation pathway. Methanogenic archaeal homoaconitases and fungal homoaconitases evolved in parallel in the aconitase superfamily, LC-MS analysis of enzyme reaction products, overview [Drevland 2008]; (1E)-hex-1-ene-1,2,6-tricarboxylic acid + H2O -> (2R)-hexane-1,2,6-tricarboxyclic acid [Jeyakanthan 2010]; (1E)-pent-1-ene-1,2,5-tricarboxylic acid + H2O -> (2R)-pentane-1,2,5-tricarboxylic acid [Jeyakanthan 2010]; (2R)-butane-1,2,4-tricarboxylic acid -> but-1-ene-1,2,4-tricarboxylic acid + H2O [Jeyakanthan 2010]; but-1-ene-1,2,4-tricarboxylic acid + H2O -> (2R)-butane-1,2,4-tricarboxylic acid [Jeyakanthan 2010]; dihomocitrate -> cis-(homo)2aconitate + H2O [Jeyakanthan 2010]; HACN has no detectable activity with citraconate or isopropylmalate [Jeyakanthan 2010]; trihomocitrate -> cis-(homo)3aconitate + H2O [Jeyakanthan 2010]
Metals and ions in Methanocaldococcus jannaschii: Fe2+ (the enzyme contains an iron-sulfur center, reconstitution of the purified recombinant apoenzyme with iron-sulfur, overview) [Drevland 2008]; Mg2+ (required for the hydratase reaction, not for the hydrolase reaction) [Drevland 2008]; Iron-sulfur cluster (the structure of the protein has unbound Fe-S clusters and contains a fourth cysteine in the active site) [Lee 2014]
Inhibitors (-) in Methanocaldococcus jannaschii: (S)-homocitrate (complete inhibition at 0.1 mM) [Drevland 2008]; cis-aconitate (50% inhibition of the hydrolase activity at 0.025 mM) [Drevland 2008]; cis-homoaconitate/(R)-homocitrate (mixtures of 0.1 mM cis-homoaconitate and 0.05 mM (R)-homocitrate reduce the HACN hydrolyase activity by 50%) [Drevland 2008]; no inhibition by citraconate up to 0.2 mM [Drevland 2008]; trans-(homo)3aconitate (50% inhibition of the hydrolase activity at 0.4 mM) [Drevland 2008]; trans-aconitate (50% inhibition of the hydrolase activity at 0.1 mM) [Drevland 2008]
KM in Methanocaldococcus jannaschii: steady-state kinetics [Drevland 2008]; 0.022 mM for cis-homoaconitate (pH 9.0, 60°C, recombinant enzyme, hydrolase reaction) [Drevland 2008]; 0.03 mM for cis-homo2aconitate (pH 9.0, 60°C, recombinant enzyme, hydrolase reaction) [Drevland 2008]; 0.036 mM for cis-homo3aconitate (pH 9.0, 60°C, recombinant enzyme, hydrolase reaction) [Drevland 2008]; 0.175 mM for cis-homo4aconitate (pH 9.0, 60°C, recombinant enzyme, hydrolase reaction) [Drevland 2008]; 0.33 mM for Maleate (pH 9.0, 60°C, recombinant enzyme, hydrolase reaction) [Drevland 2008]; 1.5 mM for (R)-homocitrate (pH 8.5, 60°C, recombinant enzyme, dehydratase reaction) [Drevland 2008]; 0.022 mM for but-1-ene-1,2,4-tricarboxylic acid (wild type enzyme) [Jeyakanthan 2010]; 0.03 mM for (1E)-pent-1-ene-1,2,5-tricarboxylic acid (wild type enzyme) [Jeyakanthan 2010]; 0.036 mM for (1E)-hex-1-ene-1,2,6-tricarboxylic acid (wild type enzyme) [Jeyakanthan 2010]; 0.135 mM for but-1-ene-1,2,4-tricarboxylic acid (mutant enzyme R26K) [Jeyakanthan 2010]; 0.22 mM for but-1-ene-1,2,4-tricarboxylic acid (mutant enzyme R26V) [Jeyakanthan 2010]; 0.22 mM for but-1-ene-1,2,4-tricarboxylic acid (mutant enzyme T27A) [Jeyakanthan 2010]; 0.269 mM for (1E)-pent-1-ene-1,2,5-tricarboxylic acid (mutant enzyme T27A) [Jeyakanthan 2010]; 0.46 mM for but-1-ene-1,2,4-tricarboxylic acid (mutant enzyme R26V/T27Y) [Jeyakanthan 2010]; 0.64 mM for (1E)-hex-1-ene-1,2,6-tricarboxylic acid (mutant enzyme R26V/T27Y) [Jeyakanthan 2010]; 0.65 mM for (1E)-hex-1-ene-1,2,6-tricarboxylic acid (mutant enzyme T27A) [Jeyakanthan 2010]; 0.66 mM for (1E)-hex-1-ene-1,2,6-tricarboxylic acid (mutant enzyme R26V) [Jeyakanthan 2010]; 0.87 mM for (1E)-pent-1-ene-1,2,5-tricarboxylic acid (mutant enzyme R26V) [Jeyakanthan 2010]; 1.6 mM for (1E)-pent-1-ene-1,2,5-tricarboxylic acid (mutant enzyme R26V/T27Y) [Jeyakanthan 2010]
kcat in Methanocaldococcus jannaschii: 0.37 s-1 for (R)-homocitrate (pH 8.5, 60°C, recombinant enzyme, dehydratase reaction) [Drevland 2008]; 0.66 s-1 for cis-homo2aconitate (pH 9.0, 60°C, recombinant enzyme, hydrolase reaction) [Drevland 2008]; 0.75 s-1 for cis-homoaconitate (pH 9.0, 60°C, recombinant enzyme, hydrolase reaction) [Drevland 2008]; 2.5 s-1 for cis-homo3aconitate (pH 9.0, 60°C, recombinant enzyme, hydrolase reaction) [Drevland 2008]; 5.6 s-1 for cis-homo4aconitate (pH 9.0, 60°C, recombinant enzyme, hydrolase reaction) [Drevland 2008]; 6 s-1 for Maleate (pH 9.0, 60°C, recombinant enzyme, hydrolase reaction) [Drevland 2008]; 0.48 s-1 for but-1-ene-1,2,4-tricarboxylic acid (mutant enzyme R26V) [Jeyakanthan 2010]; 0.66 s-1 for (1E)-pent-1-ene-1,2,5-tricarboxylic acid (wild type enzyme) [Jeyakanthan 2010]; 0.75 s-1 for but-1-ene-1,2,4-tricarboxylic acid (wild type enzyme) [Jeyakanthan 2010]; 1.43 s-1 for but-1-ene-1,2,4-tricarboxylic acid (mutant enzyme R26K) [Jeyakanthan 2010]; 1.7 s-1 for but-1-ene-1,2,4-tricarboxylic acid (mutant enzyme R26V/T27Y) [Jeyakanthan 2010]; 1.9 s-1 for (1E)-hex-1-ene-1,2,6-tricarboxylic acid (mutant enzyme R26V/T27Y) [Jeyakanthan 2010]; 2.2 s-1 for (1E)-pent-1-ene-1,2,5-tricarboxylic acid (mutant enzyme T27A) [Jeyakanthan 2010]; 2.5 s-1 for (1E)-hex-1-ene-1,2,6-tricarboxylic acid (wild type enzyme) [Jeyakanthan 2010]; 2.5 s-1 for but-1-ene-1,2,4-tricarboxylic acid (mutant enzyme T27A) [Jeyakanthan 2010]; 2.8 s-1 for (1E)-hex-1-ene-1,2,6-tricarboxylic acid (mutant enzyme R26V) [Jeyakanthan 2010]; 4.1 s-1 for (1E)-hex-1-ene-1,2,6-tricarboxylic acid (mutant enzyme T27A) [Jeyakanthan 2010]; 5.8 s-1 for (1E)-pent-1-ene-1,2,5-tricarboxylic acid (mutant enzyme R26V) [Jeyakanthan 2010]; 6.6 s-1 for (1E)-pent-1-ene-1,2,5-tricarboxylic acid (mutant enzyme R26V/T27Y) [Jeyakanthan 2010]
Variants in Methanocaldococcus jannaschii: R26K (the variant forms an relatively efficient isopropylmalate isomerase enzyme) [Jeyakanthan 2010]; R26V (the variant forms an relatively efficient isopropylmalate isomerase enzyme) [Jeyakanthan 2010]; R26V/T27Y (the variant resembles the MJ1277 isopropylmalate isomerase small subunit in its flexible loop sequence but demonstrates the broad substrate specificity of the R26V variant) [Jeyakanthan 2010]; T27A t (the variant has uniformly lower specificity constants for both isopropylmalate isomerase and methanogen homoaconitase substrates) [Jeyakanthan 2010]
Subunits in Methanocaldococcus jannaschii: tetramer (heterotetramer, MJ1003 and MJ1271 proteins form an active homoaconitase enzyme) [Drevland 2008]
pH optimum in Methanocaldococcus jannaschii: 8.5 (hydratase assay at) [Drevland 2008]; 9 (hydrolase assay at) [Drevland 2008]
Temperature optimum in Methanocaldococcus jannaschii: 60 °C (hydrolase and hydratase assay at) [Drevland 2008]
Crystal structure in Methanocaldococcus jannaschii: small-subunit HACN protein (MJ1271), micro batch method, using 50% (w/v) polyethylene glycol 200 and 0.1 M Tris-HCl, pH 4.6, at 20°C [Jeyakanthan 2010]; sitting-drop vapour-diffusion method and hanging-drop vapour diffusion at 20°C, structures of the large subunit of homoaconise is reported at 2.5 A resolution [Lee 2014]
Cloning in Methanocaldococcus jannaschii: DNA and amino acid sequence determination and analysis, coexpression of MJ1003 and MJ1271 proteins in Escherichia coli strain BL21(DE3) [Drevland 2008]; small-subunit HACN protein MJ1271 is expressed in Escherichia coli BL21 CodonPlus (DE3)-RIL cells [Jeyakanthan 2010]; expression in Escherichia coli BL21(DE3) Star cells [Lee 2014]
Purification in Methanocaldococcus jannaschii: recombinant MJ1003 and MJ1271 proteins from Escherichia coli strain BL21(DE3) by heat treatment of the cell lysate, followed by anion exchange chromatography, dialysis, and ultrafiltration [Drevland 2008]; Toyopearl SuperQ-650 M column chromatography, Resource S column chromatography, and Superdex 200 gel filtration [Jeyakanthan 2010]
Names used in Methanocaldococcus jannaschii: HACN [Drevland 2008, Jeyakanthan 2010]; Homoaconitase [Drevland 2008, Lee 2014]; the enzyme belongs to the aconitase superfamily [Drevland 2008]; MJ1003 (large subunit protein of HACN) [Jeyakanthan 2010]; MJ1271 (small subunit protein of HACN) [Jeyakanthan 2010]; HacA [Lee 2014]; MJ1003 (gene name, large subunit of homoaconitase) [Lee 2014]

Protein in Cryptococcus neoformans var. grubii serotype A: CNAG_02565 (J9VIU5) [Do 2016]
Natural substrates and products in Cryptococcus neoformans var. grubii serotype A: (R)-2-hydroxybutane-1,2,4-tricarboxylate -> (Z)-but-1-ene-1,2,4-tricarboxylate + H2O [Do 2016]; (R)-2-hydroxybutane-1,2,4-tricarboxylate + H2O -> (1R,2S)-1-hydroxybutane-1,2,4-tricarboxylate [Do 2016]; (Z)-but-1-ene-1,2,4-tricarboxylate + H2O -> (1R,2S)-1-hydroxybutane-1,2,4-tricarboxylate [Do 2016]
Cofactors in Cryptococcus neoformans var. grubii serotype A: Fe-S cluster [Do 2016]
Metals and ions in Cryptococcus neoformans var. grubii serotype A: Fe2+ (required, in a Fe-S cluster) [Do 2016]
Function in Cryptococcus neoformans var. grubii serotype A: malfunction (deletion of the CNAG_02565 gene results in lysine auxotrophy. The lys4 mutant shows increased sensitivity to oxidative stress, agents that challenge cell wall/membrane integrity, and azole antifungal drugs. The phenotype is due in part to impaired mitochondrial function as a result of LYS4 deletion, which disrupts iron homeostasis in the organelle. The lys4 mutant is attenuated virulence in a mouse inhalation model of cryptococcosis. Loss of the enzyme results in organelle dysfunction due to a potential impact on Fe-S levels) [Do 2016]; physiological function (the enzyme expression is regulated by iron levels and by the iron-related transcription factors Hap3 and HapX. The enzyme is essential for lysine biosynthesis and is required for full virulence. The iron metabolism and homeostasis have a large influence on the virulence of Cryptococcus neoformans) [Do 2016]
Expression in Cryptococcus neoformans var. grubii serotype A: down-regulated (the gene CNAG_02565 is significantly downregulated in the cfo1 mutant) [Do 2016]
Localisation in Cryptococcus neoformans var. grubii serotype A: mitochondrion [Do 2016]
Variants in Cryptococcus neoformans var. grubii serotype A: generation of a CNAG_02565 deletion mutant, the deletion impairs mitochondrial functions, phenotype, overview [Do 2016]
Cloning in Cryptococcus neoformans var. grubii serotype A: recombinant expression of GFP-tagged enzyme targeted to mitochondria [Do 2016]
Application in Cryptococcus neoformans var. grubii serotype A: drug development (the enzyme is a possible antifungal drug target) [Do 2016]
Names used in Cryptococcus neoformans var. grubii serotype A: CNAG_02565 [Do 2016]; Homoaconitase [Do 2016]; LYS4 [Do 2016]

Protein in Cryptococcus neoformans var. grubii serotype A H99 / ATCC 208821 / CBS 10515 / FGSC 9487: CNAG_02565 (J9VIU5) [Do 2016]
Natural substrates and products in Cryptococcus neoformans var. grubii serotype A H99 / ATCC 208821 / CBS 10515 / FGSC 9487: (R)-2-hydroxybutane-1,2,4-tricarboxylate -> (Z)-but-1-ene-1,2,4-tricarboxylate + H2O [Do 2016]; (R)-2-hydroxybutane-1,2,4-tricarboxylate + H2O -> (1R,2S)-1-hydroxybutane-1,2,4-tricarboxylate [Do 2016]; (Z)-but-1-ene-1,2,4-tricarboxylate + H2O -> (1R,2S)-1-hydroxybutane-1,2,4-tricarboxylate [Do 2016]

Protein in Methanocaldococcus jannaschii DSM 2661: hacA (Q58409) (large subunit of homoaconitase) [Lee 2014]

References:
[Drevland 2008] Drevland, R.M.; Jia, Y.; Palmer, D.R.; Graham, D.E. Methanogen homoaconitase catalyzes both hydrolyase reactions in coenzyme B biosynthesis (2008), J. Biol. Chem., 283, 28888-28896.
[Jeyakanthan 2010] Jeyakanthan, J.; Drevland, R.M.; Gayathri, D.R.; Velmurugan, D.; Shinkai, A.; Kuramitsu, S.; Yokoyama, S.; Graham, D.E. Substrate specificity determinants of the methanogen homoaconitase enzyme: structure and function of the small subunit (2010), Biochemistry, 49, 2687-2696.
[Lee 2014] Lee, E.H.; Lee, K.; Hwang, K.Y. Structural characterization and comparison of the large subunits of IPM isomerase and homoaconitase from Methanococcus jannaschii (2014), Acta Crystallogr. Sect. D, 70, 922-931.
[Do 2016] Do, E.; Park, M.; Hu, G.; Caza, M.; Kronstad, J.W.; Jung, W.H. The lysine biosynthetic enzyme Lys4 influences iron metabolism, mitochondrial function and virulence in Cryptococcus neoformans (2016), Biochem. Biophys. Res. Commun., 477, 706-711 .